# Uterine leiomyoma
KEGG disease H01640
Also called: Fibroid
Category: Reproductive system disease

Uterine leiomyoma, also known as fibroid, is the most common benign neoplasm of the female genital tract. It is a discrete, round, firm, often multiple uterine tumor composed of smooth muscle and connective tissue. The findings derived from high-throughput sequencing combined with previous knowledge have led to an emerging molecular classification of leiomyomas, suggesting that there are several distinct pathogenic pathways involved in leiomyoma formation. The evidence points to at least 4 molecular subclasses: leiomyomas with MED12 mutation, FH inactivation, HMGA2 overexpression, and COL4A6-COL4A5 deletion. While it is thought that the initial events that trigger leiomyoma tumorigenesis involves somatic mutations, it is evident that the development and growth of leiomyoma are highly dependent on ovarian steroid hormones, in particular, progesterone.

[Genes]
HMGA2 (rearrangement) (high mobility group AT-hook 2)
MED12 (mutation) (mediator complex subunit 12)
COL4A6-COL4A5 (deletion) (collagen type IV alpha 6 chain; collagen type IV alpha 5 chain)
Fumarate hydratase (FH) (inactivation) (fumarate hydratase)

[Pathways]
ECM-receptor interaction (hsa04512)

[Drugs]
Elagolix, estradiol and norethisterone
Leuprolide acetate

[Classification]
Human diseases in ICD-11 classification > 02 Neoplasms > Benign neoplasms, except of lymphoid, haematopoietic, central nervous system or related tissues > Benign mesenchymal neoplasms > 2E86  Benign smooth muscle or skeletal muscle tumour

[Cross-references]
ICD-11: 2E86.0
MeSH: D007889
OMIM: 150699

[References]
Kim JJ and Sefton EC. The role of progesterone signaling in the pathogenesis of uterine leiomyoma. Mol Cell Endocrinol 358:223-31 (2012) doi:10.1016/j.mce.2011.05.044
Mehine M et al. Genomics of uterine leiomyomas: insights from high-throughput sequencing. Fertil Steril 102:621-9 (2014) doi:10.1016/j.fertnstert.2014.06.050
Hodge JC and Morton CC. Genetic heterogeneity among uterine leiomyomata: insights into malignant progression. Hum Mol Genet 16 Spec No 1:R7-13 (2007) doi:10.1093/hmg/ddm043
Moravek MB et al. Ovarian steroids, stem cells and uterine leiomyoma: therapeutic implications. Hum Reprod Update 21:1-12 (2015) PMID:25205766 [drug]
Taylor DK et al. Recent scientific advances in leiomyoma (uterine fibroids) research facilitates better understanding and management. F1000Res 4:183 (2015) doi:10.12688/f1000research.6189.1
Doherty L et al. Uterine fibroids: clinical manifestations and contemporary management. Reprod Sci 21:1067-92 (2014) doi:10.1177/1933719114533728
